MNXR148647: reaction in the MetaNetX namespace

Reaction: N(6),N(6),N(6)-trimethyl-L-lysine + 2 Protein = Protein N6,N6,N6-trimethyl-L-lysine + 2 H2O
Not balanced or not checked.
Compounds:
- N(6),N(6),N(6)-trimethyl-L-lysine (MNXM1486; chebi:58100), C9H21N2O2, charge 1, SMILES C[N+](C)(C)CCCC[C@H]([NH3+])C(=O)[O-]
- Protein (MNXM733321; keggC:C00017), C4H6N2O3*2, charge 0, SMILES [*][C@H](N)C(=O)N[C@@H]([*])C(=O)O
- Protein N6,N6,N6-trimethyl-L-lysine (MNXM736898; keggC:C05546), C10H20N3O2*2, charge 1, SMILES [*]NC(=O)[C@H](CCCC[N+](C)(C)C)NC([*])=O
- H2O (WATER; mnx:WATER), H2O, charge 0, SMILES [H]O[H]
EC numbers: 3.4.-.-

The same reaction in each source database:
- KEGG R04313: N6,N6,N6-Trimethyl-L-lysine + 2 Protein <=> Protein N6,N6,N6-trimethyl-L-lysine + 2 H2O
